2,4-diaminotoluene
Macaca mulatta, Comparative Toxicogenomics Database, MeSH C010914

Effects on cell and tissue processes:
- 2,4-diaminotoluene results in decreased cellular metabolic process, in Hepatocytes, Cells, Cultured (PMID 34509578)
- 2,4-diaminotoluene results in decreased cellular response to DNA damage stimulus, in Hepatocytes, Cells, Cultured (PMID 34509578)
